Cis Association of Galectin-9 with Tim-3 Differentially Regulates IL-12/IL-23 Expressions in Monocytes via TLR Signaling
Cis Association of Galectin-9 with Tim-3 Differentially Regulates IL-12/IL-23 Expressions in Monocytes via TLR Signaling. Cheng J. Ma, et al. PLoS One. 2013;8(8):e72488. PMC3743775, F6

After binding pathogenic products, TLR signaling involves cross-linking of adapter proteins, such as MyD88 (1) and TRIF (2), activation of NFКB-dependent/-independent (IRF3) pathways, and phosphorylation of multiple signaling molecules, including STAT-1 and STAT-3. Phosphorylated STAT-1 activates transcription/translation of IL-12 (3); whereas STAT-3 phosphorylation activates IL-23 but inhibits IL-12 expressions (4). In the case of chronic infections (such as HCV and HIV), pathogens may up-regulate Tim-3 expression on M/MΦ and Gal-9 expression by other cells, facilitating Tim-3/Gal-9 trans- association and so impairing innate immune responses. More specifically, extracellular Gal-9 trans association with Tim-3 expressed on the surface of M/MΦ, triggers Tim-3-SH2 tyrosine (Y265) phosphorylation by interleukin inducible T cell kinase (ITK), delivering negative signaling to TLR-mediated STAT-1 phosphorylation (5), and positive signaling to TLR-induced STAT-3 activation (6), resulting in inhibition of IL-12 but promotion of IL-23 productions. Imbalanced IL-23/IL-12 favors the differentiation of TH2, TH17, and Treg cells that contribute to the development of chronic infection and autoimmune disorders. In the case of acute infection (such as self-limited HCV), TLR signaling may activate Gal-9 and Tim-3 cis association within the same M/MΦ (7) and yield adequate inflammatory cytokine expressions. Moreover, intracellular Gal-9 expressions can modulate M/MΦ Tim-3 and IL-12/IL-23 gene transcriptions (8). Upon TLR stimulation, intracellular Gal-9 rapidly translocates into nuclei, binds to NF-IL6 but not NFКB, and triggers IL-1β and IFN-γ transcriptions31 (9). Intracellular Gal-9 also inhibits STAT3 but not STAT-1 phosphorylation, leading to increased IL-12 and decreased IL-23 gene transcriptions. However, intracellular Gal-9 appears to reduce Tim-3 cell surface expression by two distinct mechanisms: cis association/internalization and transcriptional inhibition, through a STAT-3-independent but possibly T-bet-dependent pathway (10). Appropriate TLR signaling in innate immune cells may thus facilitate proper adaptive immune responses to successfully clear the acute infection. Based on this schematic model, therapeutic strategies manipulating Tim-3/Gal-9 trans and/or cis association might be of clinical benefit.

Automatic matches of the figure's words to Homo sapiens gene names (unchecked): IRF3, STAT3, STAT1
Automatic matches of the figure's words to Mus musculus gene names (unchecked): Irf3, Stat3, Stat1
